Inactivation of yeast Isw2 chromatin remodeling enzyme mimics longevity effect of calorie restriction via induction of genotoxic stress response
Inactivation of yeast Isw2 chromatin remodeling enzyme mimics longevity effect of calorie restriction via induction of genotoxic stress response. Weiwei Dang, et al. Cell Metab. ;19(6):952-966. PMC4106248, F7

(A) Effect of ISW2 complex on its stress response gene targets in non-restricted (upper) and in calorie-restricted cells (lower). We found that Isw2 represses a cohort of stress response genes, including RAD51, which are induced either by isw2Δ or CR. (B) During CR, reduced nutrient levels are signaled to TOR-signaling pathway and the Isw2 regulated pathway, resulting in down regulation of both pathways. Decreased TOR-signaling results in reduced ribosome biosysthesis and protein translation. Down-regulated Isw2 causes derepression of stress response genes, including RAD51, as shown in 7A. Both reduced protein synthesis and elevated stress response promote longevity.

Text mining of the figure suggests these Homo sapiens genes: RAD51
